# yegTUV

Organism: Escherichia coli K-12 MG1655
Source: RegulonDB 14.5
Location: 2178821-2182061, forward strand
Promoter sequences: the transcription start is the capital letter

Genes in order:
1. yegT (b2098): putative transporter YegT
2. yegU (b2099): putative ADP-ribosylglycohydrolase YegU
3. yegV (b2100): putative sugar kinase YegV

Transcription units:
- yegT, yegU, yegV, from promoter yegTp, start -40 from yegT, sequence ttagcgcggtcaagttttcaccgcaaaggtatttaaaaggtattattaagtggtattgtcAtcgcgtaccttacattacct; repressed by YegW. Weak evidence, PMID 38257942.
